Organism: Homo sapiens

Regulation collected from pathway and interaction resources:
1. CAMP (Cathelicidin antimicrobial peptide) acts on [this gene product] [TCRcuration; PMID 15539636, 16460834, 23109003, 7935349]
2. PRKAR2A (cAMP-dependent protein kinase type II-alpha regulatory subunit) inhibits [this gene product] [HINT, KEGG-MEDICUS, Wang; PMID 32707033, 33961781]
3. PRKAR2B (cAMP-dependent protein kinase type II-beta regulatory subunit) inhibits [this gene product] [HINT, KEGG-MEDICUS, Wang; PMID 32707033, 33961781]
4. Signalling regulators without a cited paper, each activates [this gene product]: ADCY1, ADCY2, ADCY3, ADCY4, ADCY5, ADCY6, ADCY7, ADCY8, ADCY9, CCNB1, CD2, CD247, CDK1, CSF2, IL3, NPY4R, PPP2R5D, RAPGEF5 [Wang]
5. Signalling regulators without a cited paper, each inhibits [this gene product]: PRKAR1A, PRKAR1B [KEGG-MEDICUS, Wang]
6. Binding partners, no direction known: HMGN1 [BioGRID, HINT; PMID 11438671, 32707033]

Intercellular roles and location: intracellular, receptor
SignaLink pathways: T-cell receptor

Target: PRKACG
Identifier: P22612
Protein name: cAMP-dependent protein kinase catalytic subunit gamma